Reaction: UDP-D-glucose + N-Acylsphingosine <-> UDP + Glucosylceramide (SABIO-RK)
Pathways: Metabolic pathways; Sphingolipid metabolism
KEGG Reaction: R01497